microRNA: mmu-miR-467c-5p
Species: Mus musculus
Database: miRTarBase
Content: experimentally tested microRNA to target interactions; genes are those of the organism named

Weak evidence from HITS-CLIP, PMID 23142080 (2):
Morf4l1 Fam168b

Weak evidence from HITS-CLIP, PMID 23597149 (2):
- Mup13 (major urinary protein 13)
- Mup7 (major urinary protein 7)

Weak evidence from HITS-CLIP, PMID 25083871 (1):
Myl6b
